Text mining of the figure suggests these Homo sapiens genes: TRIM25, MAVS, TRAF6, TRAF3, TBK1, IRF3

Caption: A) RIG-I is present in the cytoplasm of the cell in an inactive closed conformation. Upon viral infection, 5’-triphosphate (ppp) RNA is produced and recognized by RIG-I through its C-terminal regulatory domain (RD). RIG-I then undergoes a conformational change to expose its 2CARD domain for subsequently ubiqutination by TRIM25. Another E3 ligase, Riplet, ubiquitinates the RD domain of RIG-I. Ubiquitinated RIG-I binds to the mitochondrial adaptor protein MAVS and recruits polyubiquitinated TRAF3 and TRAF6. TRAF3 activates the TBK1/IKKε kinases through ubiquitin-dependent mechanisms for subsequent phosphorylation of IRF3/IRF7 and type-I IFN production. Downstream of TRAF6, TAK1 is activated by unanchored polyubiquitin chains and promotes activation of NF-κB transcription and cytokine production by ubiqutin-dependent activation of the IKK complex and ubiquitin-dependent degradation of IκB. B) Ubiquitin conjugation is initiated by an E1 activating enzyme in the presence of ATP as energy source and monoubiquitin. Ubiquitin is then transferred to an E2-conjugating enzyme. The E3-ligase confers specificity to the reaction by recognizing the E2 and the substrate for ubiquitination. Deubiquitinases (DUB) hydrolyze polyubiquitin chains which are then recycled.
Paper: Viral evasion mechanisms of early antiviral responses involving regulation of ubiquitin pathways. Ricardo Rajsbaum, et al. Trends Microbiol. ;21(8):421-429. PMC3740364, Figure 1
Pathway figure: Viral evasion mechanisms of early antiviral responses involving regulation of ubiquitin pathways
